MNXR192482: reaction in the MetaNetX namespace

Reaction: 2-cyano-6-hydroxybenzothiazole + thioglycolate + Acceptor = ground state firefly oxyluciferin + a reduced two electron carrier + H2O
Not balanced or not checked.
EC numbers: 3.12.1.M1

The same reaction in each source database:
- MetaCyc RXN-18845: ground state firefly oxyluciferin + H2O + a reduced two electron carrier => 2-cyano-6-hydroxybenzothiazole + thioglycolate + H+ + an oxidized electron carrier
